EC 5.6.1.6: channel-conductance-controlling ATPase (BRENDA) (part 1 of 7)

Protein in Homo sapiens: studied in [Bradbury 1999, Sugita 1998, Sheppard 1999, Schwiebert 1999, Weinreich 1999, Illek 1998, Seibert 1999, Bear 1997, Naren 2000, Naren 1998, Chen 1996, Tusnady 1997, Price 1996, Quinton 1992, Van Kuijck 1996, Kleizen 2000, Annereau 2003, Howell 2004, Ramjeesingh 2001, Ketchum 2004, Kogan 2001, Kidd Jackie 2004, Vergani 2003, Fang 2006, van Barneveld 2006]; studied in [Fuller 2005, Galietta 2004, Himmel 2004, Linsdell 2006, Yan 2004, Rosenberg 2004, Fischer 2004, Csanady 2005a, Csanady 2005b, Carvalho-Oliveira 2004, Cui 2006, Serohijos 2008, Bajmoczi 2009, Aleksandrov 2008, Sun 2008, Bijvelds 2009, He 2008, Mio 2008, Fatehi 2008, Wang 2009, Hwang 2009, Rosser 2008, Barriere 2009, Wellhauser 2009, Muallem 2009]; studied in [Jordan 2008, Midha 2010, Kelly 2010, El Hiani 2012, Galfre 2012, Cho 2011, Tsai 2010, Wang 2012, Bai 2011, Shimizu 2010, Krasilnikov 2011, Aleksandrov 2018, Hildebrandt 2017, Odera 2018, El Hiani 2016, Moran 2017, Hoffmann 2018, Linsdell 2018, Wei 2016, Xie 2016, Wang 2016, Zwick 2016, Ehrhardt 2016, Chen 2017]; isoform CFTR [Ramjeesingh 2008, Beck 2008, Ferrera 2007, Scott-Ward 2007]; patients with hypertriglyceridemia [Chang 2008]; CFTR (P13569) (isoform CFTR) [Mense 2006, Bompadre 2008, Zhou 2006]; Jewish and Arab population in Israel [Segal 2008]; CFTR (P13569) [Huang 2009, Lewis 2010, Gout 2012, Wang 2015, Zhang 2015, Cui 2013, Randak 2013, Wei 2014, Dong 2015, Corradi 2015, Lin 2014, Gao 2015, Wang 2018]
Reaction and mechanism in Homo sapiens: ATP + H2O + closed Cl- channel = ADP + phosphate + open Cl- channel (asymmetric motion of the nucleotide binding domains 1 and 2 during channel gating. Opening of the channel is initiated by ATP at the nucleotide-binding domain 2 site, whereas separation of the nucleotide-binding domain dimer at the nucleotide-binding domain 1 site constitutes the rate-limiting step in channel closing) [Zhou 2006]; ATP + H2O + closed Cl- channel = ADP + phosphate + open Cl- channel (the conformation of nucleotide-binding domain1 changes before that of nucleotide-binding domain 2 during channel opening. Nucleotide-binding domain dimerization does not proceed by a symmetric tweezer-like motion, but instead in an asymmetric fashion led by nucleotide-binding domain1) [Scott-Ward 2007]; ATP + H2O + closed Cl- channel = ADP + phosphate + open Cl- channel (ATP binding, conformational changes, and ATPase and channel activity reaction mechanism, overview) [Muallem 2009]; ATP + H2O + closed Cl- channel = ADP + phosphate + open Cl- channel (upon channel opening, the wide cytoplasmic vestibule tightens and the pore-lining TM12 rotates along its helical axis) [Bai 2011]; ATP + H2O + closed Cl- channel = ADP + phosphate + open Cl- channel (the structure of the CFTR channel pore is highly asymmetric with a narrower extracellular entrance and a dilating conformational change of the extracellular entrance is associated with the channel transition to a nonhydrolytic, locked-open state) [Krasilnikov 2011]; ATP + H2O + closed Cl- channel = ADP + phosphate + open Cl- channel (regulation of CFTR activation by R domain phosphorylation followed by ATP binding at the nucleotide-binding domain-1 site enables the cycling mechanism to proceed. ATP catalysis at the catalytically active nucleotide?binding domain-2 is sufficient to drive the gating cycle, CFTR gating mechanism proceeds in 4 steps, detailed overview. The enzyme being a functional channel adapts the ATP switch gating mechanism designed for transporters, ATP Switch model analysis) [Gout 2012]
Natural substrates and products in Homo sapiens: ATP + H2O + closed Cl- channel -> ADP + phosphate + open Cl- channel (can function as a chloride-selective anion channel, may also play a role in regulation of the membrane vesicle trafficking and fusion, acidification of organelles and transport of small anions) [Bradbury 1999]; ATP + H2O + closed Cl- channel -> ADP + phosphate + open Cl- channel (mediates transepithelial salt and lipid movement in the apical membrane of epithelia) [Sheppard 1999]; ATP + H2O + closed Cl- channel -> ADP + phosphate + open Cl- channel (CFTR is a conductance regulator as well as a Cl- channel, CFTR regulates other ion channel proteins) [Schwiebert 1999, Kleizen 2000]; ATP + H2O + closed Cl- channel -> ADP + phosphate + open Cl- channel (CFTR appears to be important both as a HCO3- conductance and also in some way as a direct or indirect regulator of adjacent anion exchange, e.g. as a source of luminal Cl- that may exchange for cellular HCO3- and/or as a means of keeping cellular Cl- concentration low enough that the anion exchanger operates as an HCO3- secretion mechanism) [Illek 1998]; ATP + H2O + closed Cl- channel -> ADP + phosphate + open Cl- channel (coupling between ATP hydrolysis and chloride channel gating) [Bear 1997]; ATP + H2O + closed Cl- channel -> ADP + phosphate + open Cl- channel (CFTR function in epithelial cells is regulated by an interplay between syntaxin and Munc18 isoforms) [Naren 2000]; ATP + H2O + closed Cl- channel -> ADP + phosphate + open Cl- channel (syntaxin 1A limits the functional activities of normal and disease-associated forms of the chloride channel) [Naren 1998]; ATP + H2O + closed Cl- channel -> ADP + phosphate + open Cl- channel (enzyme is regulated by cAMP) [Chen 1996]; ATP + H2O + closed Cl- channel -> ADP + phosphate + open Cl- channel (malfunction of CFTR causes cystic fibrosis) [Chen 1996, Kleizen 2000]; ATP + H2O + closed Cl- channel -> ADP + phosphate + open Cl- channel (small-conductance chloride channel, direct coupling between cellular ATP levels and chloride channel activity may be an adaptive mechanism to protect the tissue from damage resulting from excessive energy depletion) [Quinton 1992]; ATP + H2O + closed Cl- channel -> ADP + phosphate + open Cl- channel [Van Kuijck 1996, Annereau 2003, Howell 2004, Kogan 2001, Gout 2012, Randak 2013, Wei 2014, Dong 2015, Lin 2014, Gao 2015, Aleksandrov 2018, Hildebrandt 2017, Odera 2018, El Hiani 2016, Moran 2017, Hoffmann 2018, Linsdell 2018, Wei 2016, Xie 2016, Wang 2016, Zwick 2016, Ehrhardt 2016, Wang 2018, Chen 2017]
Natural substrates and products in Homo sapiens: ATP + H2O + closed Cl- channel -> ADP + phosphate + open Cl- channel (the enzyme normally functions as a phosphorylation-regulated chloriode channel on the apical surface of epithelial cells, and lack of this function is the primary cause for the fatal disease cystic fibrosis) [Ramjeesingh 2001]; the cystic fibrosis transmembrane conductance regulator normally functions as a phosphorylation-regulated chloride channel on the apical surface of epithelial cell, and lack of this function is the primary cause for the fatal disease cystic fibrosis [Ramjeesingh 2001]; ATP + H2O + closed Cl- channel -> ADP + phosphate + open Cl- channel (the enzyme functions in vivo as a cAMP-activated chloride channel) [Ketchum 2004]; ATP + H2O + closed Cl- channel -> ADP + phosphate + open Cl- channel (ATPase that functions as a Cl- channel in which bursts of opening separate relatively long inburst closed times. ATP must bind at both catalytic sites before a CFTR channel can open. The opening is rate limiting by a slow step after binding that is rate limited by a slow step after binding that is sensitive to the structure of the polyphosphate chaIN: No further nucleotide binding to the open channel. Hydrolysis at nucleotide binding domain 2 preceds normal rapid channel closing. The integrity of the nucleotide binding domain 1 Walker A motif, and nucleotide bound there, influences the rate of exit from locked-open burst states) [Vergani 2003]; wild-type CFTR functions as a cAMP-activated chloride channel that has an important role in ion transport across the apical surfaces of secretory epithelia, also requiring caveolin-1 spatially associated to CFTR. Cystic fibrosis transmembrane conductance regulator and caveolin-1 regulate epithelial cell internalization of Pseudomonas aeruginosa in lungs. The cells reaction involves the rapid formation of detergent-resistant membrane microdomains, i.e. lipid rafts, containing CFTR. Enzyme defects lead to defective innate immunity and susceptibility to chronic lung infection with Pseudomonas aeruginosa in cystic fibrosis patients, overview [Bajmoczi 2009]; the enzyme performs Cl- conductance. Chaperones Hsp70 and Hsp90 associate equally with wild-type and mutant DELTAF508 CFTR, whereas nearly twice as much of the Hsp90 cochaperone, Aha1, associates with mutant DELTAF508 CFTR [Sun 2008]; ATP + H2O + closed Cl- channel -> ADP + phosphate + open Cl- channel (CFTR is a Cl- channel) [Bijvelds 2009]; enzyme defects or inhibition lead to cystic fibrosis [Bijvelds 2009]
Natural substrates and products in Homo sapiens: the cystic fibrosis transmembrane conductance regulator is a unique ATP-binding cassette ion channel mutated in patients with cystic fibrosis [He 2008]; the enzyme acts as an ion channel, e.g. transporting chloride and the anionic cysteine-reactive reagents methanesulfonate sodium (2-sulfonatoethyl)methanesulfonate, organic mercurial 4-chloromercuriphenylsulfonic acid, and the permeant anion Au(CN)2-, but only in activated status, in nonactivated channels some ion selectivity mechanism exists to exclude anions yet permit cations into the channel pore from the extracellular solution. Activation of CFTR channels involves a conformational change in the pore that removes a strong selectivity against anion entry from the extracellular solution [Fatehi 2008]; ATP + H2O + closed Cl- channel -> ADP + phosphate + open Cl- channel (CFTR is a chloride channel whose dysfunction causes cystic fibrosis. The two intracellular nucleotide-binding domains of CFTR control the opening and closing of the channel, structure modelling of the CFTRs NBD1-NBD2 complex using the NBD crystal structures, overview) [Huang 2009]; ATP + H2O + closed Cl- channel -> ADP + phosphate + open Cl- channel (CFTR functions as an ATP-gated Cl- channel that is critical for proper hydration of the mucosal layer that lines lung airways. Individuals who inherit two mutant forms of CFTR have exceedingly viscous mucous and, due to chronic lung infections, develop cystic fibrosis and often die from lung failure) [Rosser 2008]; cytosolic 70-kDa heat shock protein and endoplasmic reticulum-localized calnexin are chaperones that facilitate CFTR biogenesis. Hsp70 functions in both the cotranslational folding and posttranslational degradation of CFTR [Rosser 2008]; neither channel activation nor inhibition influence the pH in recycling endosomes nor immature phagosomes. Perturbations of the endo-lysosomal organelles pH homeostasis cannot be linked to the etiology of the cystic fibrosis lung disease [Barriere 2009]; ATP + H2O + closed Cl- channel -> ADP + phosphate + open Cl- channel (the enzyme also shows ion channel activity) [Wellhauser 2009]; ATP + H2O + closed Cl- channel -> ADP + phosphate + open Cl- channel (CFTR shares a common molecular mechanism with other members of the ATP-binding cassette superfamily. CFTR gating is regulated by protein kinase A-mediated phosphorylation and by interaction with ATP) [Muallem 2009]; a mutation in the gene encoding the cystic fibrosis transmembrane conductance regulator results in abnormal electrolyte permeability in various exocrine epithelia causing cystic fibrosis, one of the most common lethal autosomal recessive disorders in Caucasian populations [Muallem 2009]
Natural substrates and products in Homo sapiens: ATP + H2O + closed Cl- channel -> ADP + phosphate + open Cl- channel (CFTR acts as an ATP-dependent chloride channel. CFTR channel activity evolved, at least in part, by converting the conformational changes associated with binding and hydrolysis of ATP) [Jordan 2008]; two salt bridges in human CFTR chloride ion channels, Arg352-Asp993 and Arg347-Asp924, are required for normal channel function, cooperation mode to maintain the open pore architecture of the enzyme, overview. Arg347 not only interacts with Asp924 but also interacts with Asp993. Arg347 forms a salt bridge with Asp924 but does not stabilize the full open state. The tripartite interaction Arg347-Asp924-Asp993 mainly contributes to maintaining a stable s2 open subconductance state. The Arg352-Asp993 salt bridge, in contrast, is involved in stabilizing both the s2 and full (f) open conductance states, with the main contribution being to the f state. The s1 subconductance state does not require either salt bridge [Cui 2013]; cystic fibrosis transmembrane conductance regulator (CFTR) channels have ATPase and adenylate kinase activity. In presence of ATP and physiologically relevant concentrations of AMP, the enzyme exhibits adenylate kinase activity, converting ATP and AMP into 2 ADP and vice versa. The enzyme interacts with AMP in an ATP-dependent manner [Dong 2015]; ATP + H2O + closed I- channel -> ADP + phosphate + open I- channel [Zwick 2016]

References:
[Bradbury 1999] Bradbury, N.A. Intracellular CFTR localization and function (1999), Physiol. Rev., 79, S175-191.
[Sugita 1998] Sugita, M.; Yue, Y.; Foskett, J.K. CFTR Cl- channel and CFTR-associated ATP channel: distinct pores regulated by common gates (1998), EMBO J., 17, 898-908.
[Sheppard 1999] Sheppard, D.N.; Welsh, M.J. Structure and function of the CFTR chloride channel (1999), Physiol. Rev., 79, S23-45.
[Schwiebert 1999] Schwiebert, E.M.; Benos, D.J.; Egan, M.E.; Stutts, M.J.; Guggino, W.B. CFTR is a conductance regulator as well as a chloride channel (1999), Physiol. Rev., 79, S145-166.
[Weinreich 1999] Weinreich, F.; Riordan, J.R.; Nagel, G. Dual effects of ADP and adenylylimidodiphosphate on CFTR channel kinetics show binding to two different nucleotide binding sites (1999), J. Gen. Physiol., 114, 55-70.
[Illek 1998] Illek, B.; Fischer, H.; Machen, T.E. Genetic disorders of membrane transport. II. Regulation of CFTR by small molecules including HCO3 (1998), Am. J. Physiol., 275, G1221-1226.
[Seibert 1999] Seibert, F.S.; Chang, X.B.; Aleksandrov, A.A.; Clarke, D.M.; Hanrahan, J.W.; Riordan, J.R. Influence of phosphorylation by protein kinase A on CFTR at the cell surface and endoplasmic reticulum (1999), Biochim. Biophys. Acta, 1461, 275-283.
[Bear 1997] Bear, C.E.; Li, C.; Galley, K.; Wang, Y.; Garami, E.; Ramjeesingh, M. Coupling of ATP hydrolysis with channel gating by purified, reconstituted CFTR (1997), J. Bioenerg. Biomembr., 29, 465-473.
[Naren 2000] Naren, A.P.; Di, A.; Cormet-Boyaka, E.; Boyaka, P.N.; McGhee, J.R.; Zhou, W.; Akagawa, K.; Fujiwara, T.; Thome, U.; Engelhardt, J.F.; Nelson, D.J.; Kirk, K.L. Syntaxin 1A is expressed in airway epithelial cells, where it modulates CFTR Cl(-) currents (2000), J. Clin. Invest., 105, 377-386.
[Naren 1998] Naren, A.P.; Quick, M.W.; Collawn, J.F.; Nelson, D.J.; Kirk, K.L. Syntaxin 1A inhibits CFTR chloride channels by means of domain-specific protein-protein interactions (1998), Proc. Natl. Acad. Sci. USA, 95, 10972-10977.
[Chen 1996] Chen, M.; Zhang, J.T. Membrane insertion, processing, and topology of cystic fibrosis transmembrane conductance regulator (CFTR) in microsomal membranes (1996), Mol. Membr. Biol., 13, 33-40.
[Tusnady 1997] Tusnady, G.E.; Bakos, E.; Varadi, A.; Sarkadi, B. Membrane topology distinguishes a subfamily of the ATP-binding cassette (ABC) transporters (1997), FEBS Lett., 402, 1-3.
[Price 1996] Price, M.P.; Ishihara, H.; Sheppard, D.N.; Welsh, M.J. Function of Xenopus cystic fibrosis transmembrane conductance regulator (CFTR) Cl- channels and use of human-Xenopus chimeras to investigate the pore properties of CFTR (1996), J. Biol. Chem., 271, 25184-25191.
[Quinton 1992] Quinton, P.M.; Reddy, M.M. Control of CFTR chloride conductance by ATP levels through non-hydrolytic binding (1992), Nature, 360, 79-81.
[Van Kuijck 1996] Van Kuijck, M.A.; van Aubel, R.A.M.H.; Busch, A.E.; Lang, F.; Russell, F.G.M.; Bindels, R.J.M.; van Os, C.H.; Deen, P.M.T. Molecular cloning and expression of a cyclic AMP-activated chloride conductance regulator: a novel ATP binding cassette transporter (1996), Proc. Natl. Acad. Sci. USA, 93, 5401-5406.
[Kleizen 2000] Kleizen, B.; Braakman, I.; de Jonge, H.R. Regulated trafficking of the CFTR chloride channel (2000), Eur. J. Cell Biol., 79, 544-556.
[Annereau 2003] Annereau, J.P.; Ko, Y.H.; Pedersen, P.L. Cystic fibrosis transmembrane conductance regulator: the NBF1+R (nucleotide-binding fold 1 and regulatory domain) segment acting alone catalyses a Co2+/Mn2+/Mg2+-ATPase activity markedly inhibited by both Cd2+ and the transition-state analogue orthovanadate (2003), Biochem. J., 371, 451-462.
[Howell 2004] Howell, L.D.; Borchardt, R.; Kole, J.; Kaz, A.M.; Randak, C.; Cohn, J.A. Protein kinase A regulates ATP hydrolysis and dimerization by a CFTR (cystic fibrosis transmembrane conductance regulator) domain (2004), Biochem. J., 378, 151-159.
[Ramjeesingh 2001] Ramjeesingh, M.; Li, C.; Kogan, I.; Wang, Y.; Huan, L.J.; Bear, C.E. A monomer is the minimum functional unit required for channel and ATPase activity of the cystic fibrosis transmembrane conductance regulator (2001), Biochemistry, 40, 10700-10706.
[Ketchum 2004] Ketchum, C.J.; Rajendrakumar, G.V.; Maloney, P.C. Characterization of the adenosinetriphosphatase and transport activities of purified cystic fibrosis transmembrane conductance regulator (2004), Biochemistry, 43, 1045-1053.
[Kogan 2001] Kogan, I.; Ramjeesingh, M.; Huan, L.J.; Wang, Y.; Bear, C.E. Perturbation of the pore of the cystic fibrosis transmembrane conductance regulator (CFTR) inhibits its ATPase activity (2001), J. Biol. Chem., 276, 11575-11581.
[Kidd Jackie 2004] Kidd Jackie, F.; Ramjeesingh, M.; Stratford, F.; Huan, L.J.; Bear Christine, E. A heteromeric complex of the two nucleotide binding domains of cystic fibrosis transmembrane conductance regulator (CFTR) mediates ATPase activity (2004), J. Biol. Chem., 279, 41664-41669.
[Vergani 2003] Vergani, P.; Nairn, A.C.; Gadsby, D.C. On the mechanism of MgATP-dependent gating of CFTR Cl- channels (2003), J. Gen. Physiol., 121, 17-36.
[Fang 2006] Fang, X.; Song, Y.; Hirsch, J.; Galietta, L.J.; Pedemonte, N.; Zemans, R.L.; Dolganov, G.; Verkman, A.S.; Matthay, M.A. Contribution of CFTR to apical-basolateral fluid transport in cultured human alveolar epithelial type II cells (2006), Am. J. Physiol. Lung Cell Mol. Physiol., 290, L242-L249.
[van Barneveld 2006] van Barneveld, A.; Stanke, F.; Ballmann, M.; Naim, H.Y.; Tuemmler, B. Ex vivo biochemical analysis of CFTR in human rectal biopsies (2006), Biochim. Biophys. Acta, 1762, 393-397.
[Fuller 2005] Fuller, M.D.; Zhang, Z.R.; Cui, G.; McCarty, N.A. The block of CFTR by scorpion venom is state-dependent (2005), Biophys. J., 89, 3960-3975.
[Galietta 2004] Galietta, L.J.; Moran, O. Identification of CFTR activators and inhibitors: chance or design? (2004), Curr. Opin. Pharmacol., 4, 497-503.
[Himmel 2004] Himmel, B.; Nagel, G. Protein kinase-independent activation of CFTR by phosphatidylinositol phosphates (2004), EMBO Rep., 5, 85-90.
[Linsdell 2006] Linsdell, P. Mechanism of chloride permeation in the cystic fibrosis transmembrane conductance regulator chloride channel (2006), Exp. Physiol., 91, 123-129.
[Yan 2004] Yan, W.; Samaha, F.F.; Ramkumar, M.; Kleyman, T.R.; Rubenstein, R.C. Cystic fibrosis transmembrane conductance regulator differentially regulates human and mouse epithelial sodium channels in Xenopus oocytes (2004), J. Biol. Chem., 279, 23183-23192.
[Rosenberg 2004] Rosenberg, M.F.; Kamis, A.B.; Aleksandrov, L.A.; Ford, R.C.; Riordan, J.R. Purification and crystallization of the cystic fibrosis transmembrane conductance regulator (CFTR) (2004), J. Biol. Chem., 279, 39051-39057.
[Fischer 2004] Fischer, H.; Machen, T.E.; Widdicombe, J.H.; Carlson, T.J.; King, S.R.; Chow, J.W.; Illek, B. A novel extract SB-300 from the stem bark latex of Croton lechleri inhibits CFTR-mediated chloride secretion in human colonic epithelial cells (2004), J. Ethnopharmacol., 93, 351-357.
[Csanady 2005a] Csanady, L.; Seto-Young, D.; Chan, K.W.; Cenciarelli, C.; Angel, B.B.; Qin, J.; McLachlin, D.T.; Krutchinsky, A.N.; Chait, B.T.; Nairn, A.C.; Gadsby, D.C. Preferential phosphorylation of R-domain Serine 768 dampens activation of CFTR channels by PKA (2005), J. Gen. Physiol., 125, 171-186.
[Csanady 2005b] Csanady, L.; Chan, K.W.; Nairn, A.C.; Gadsby, D.C. Functional roles of nonconserved structural segments in CFTRs NH2-terminal nucleotide binding domain (2005), J. Gen. Physiol., 125, 43-55.
[Carvalho-Oliveira 2004] Carvalho-Oliveira, I.; Efthymiadou, A.; Malho, R.; Nogueira, P.; Tzetis, M.; Kanavakis, E.; Amaral, M.D.; Penque, D. CFTR localization in native airway cells and cell lines expressing wild-type or F508del-CFTR by a panel of different antibodies (2004), J. Histochem. Cytochem., 52, 193-203.
[Ramjeesingh 2008] Ramjeesingh, M.; Ugwu, F.; Stratford, F.L.; Huan, L.J.; Li, C.; Bear, C.E. The intact CFTR protein mediates ATPase rather than adenylate kinase activity (2008), Biochem. J., 412, 315-321.
[Chang 2008] Chang, Y.T.; Chang, M.C.; Su, T.C.; Liang, P.C.; Su, Y.N.; Kuo, C.H.; Wei, S.C.; Wong, J.M. Association of cystic fibrosis transmembrane conductance regulator (CFTR) mutation/variant/haplotype and tumor necrosis factor (TNF) promoter polymorphism in hyperlipidemic pancreatitis (2008), Clin. Chem., 54, 131-138.
[Mense 2006] Mense, M.; Vergani, P.; White, D.M.; Altberg, G.; Nairn, A.C.; Gadsby, D.C. In vivo phosphorylation of CFTR promotes formation of a nucleotide-binding domain heterodimer (2006), EMBO J., 25, 4728-4739.
[Beck 2008] Beck, E.J.; Yang, Y.; Yaemsiri, S.; Raghuram, V. Conformational changes in a pore-lining helix coupled to cystic fibrosis transmembrane conductance regulator channel gating (2008), J. Biol. Chem., 283, 4957-4966.
[Bompadre 2008] Bompadre, S.G.; Li, M.; Hwang, T.C. Mechanism of G551D-CFTR (cystic fibrosis transmembrane conductance regulator) potentiation by a high affinity ATP analog (2008), J. Biol. Chem., 283, 5364-5369.
[Zhou 2006] Zhou, Z.; Wang, X.; Liu, H.Y.; Zou, X.; Li, M.; Hwang, T.C. The two ATP binding sites of cystic fibrosis transmembrane conductance regulator (CFTR) play distinct roles in gating kinetics and energetics (2006), J. Gen. Physiol., 128, 413-422.
[Ferrera 2007] Ferrera, L.; Pincin, C.; Moran, O. Characterization of a 7,8-benzoflavone double effect on CFTR Cl(-) channel activity (2007), J. Membr. Biol., 220, 1-9.
[Cui 2006] Cui, L.; Aleksandrov, L.; Hou, Y.; Gentzsch, M.; Chen, J.; Riordan, J.R.; Aleksandrov, A.A. The role of cystic fibrosis transmembrane conductance regulator phenylalanine 508 side chain in ion channel gating (2006), J. Physiol., 572, 347-358.
[Scott-Ward 2007] Scott-Ward, T.S.; Cai, Z.; Dawson, E.S.; Doherty, A.; Da Paula, A.C.; Davidson, H.; Porteous, D.J.; Wainwright, B.J.; Amaral, M.D.; Sheppard, D.N.; Boyd, A.C. Chimeric constructs endow the human CFTR Cl- channel with the gating behavior of murine CFTR (2007), Proc. Natl. Acad. Sci. USA, 104, 16365-16370.
[Serohijos 2008] Serohijos, A.W.; Hegedus, T.; Aleksandrov, A.A.; He, L.; Cui, L.; Dokholyan, N.V.; Riordan, J.R. Phenylalanine-508 mediates a cytoplasmic-membrane domain contact in the CFTR 3D structure crucial to assembly and channel function (2008), Proc. Natl. Acad. Sci. USA, 105, 3256-3261.
[Bajmoczi 2009] Bajmoczi, M.; Gadjeva, M.; Alper, S.L.; Pier, G.; Golan, D.E. Cystic fibrosis transmembrane conductance regulator and caveolin-1 regulate epithelial cell internalization of Pseudomonas aeruginosa (2009), Am. J. Physiol. Cell Physiol., 297, C263-C277.
[Aleksandrov 2008] Aleksandrov, L.; Aleksandrov, A.; Riordan, J.R. Mg2+-dependent ATP occlusion at the first nucleotide-binding domain (NBD1) of CFTR does not require the second (NBD2) (2008), Biochem. J., 416, 129-136.
[Sun 2008] Sun, F.; Mi, Z.; Condliffe, S.B.; Bertrand, C.A.; Gong, X.; Lu, X.; Zhang, R.; Latoche, J.D.; Pilewski, J.M.; Robbins, P.D.; Frizzell, R.A. Chaperone displacement from mutant cystic fibrosis transmembrane conductance regulator restores its function in human airway epithelia (2008), FASEB J., 22, 3255-3263.
[Bijvelds 2009] Bijvelds, M.J.; Bot, A.G.; Escher, J.C.; de Jonge, H.R. Activation of intestinal Cl- secretion by lubiprostone requires the cystic fibrosis transmembrane conductance regulator (2009), Gastroenterology, 137, 976-985.
[He 2008] He, L.; Aleksandrov, A.A.; Serohijos, A.W.; Hegedus, T.; Aleksandrov, L.A.; Cui, L.; Dokholyan, N.V.; Riordan, J.R. Multiple membrane-cytoplasmic domain contacts in the cystic fibrosis transmembrane conductance regulator (CFTR) mediate regulation of channel gating (2008), J. Biol. Chem., 283, 26383-26390.
[Mio 2008] Mio, K.; Ogura, T.; Mio, M.; Shimizu, H.; Hwang, T.C.; Sato, C.; Sohma, Y. Three-dimensional reconstruction of human cystic fibrosis transmembrane conductance regulator chloride channel revealed an ellipsoidal structure with orifices beneath the putative transmembrane domain (2008), J. Biol. Chem., 283, 30300-30310.
[Fatehi 2008] Fatehi, M.; Linsdell, P. State-dependent access of anions to the cystic fibrosis transmembrane conductance regulator chloride channel pore (2008), J. Biol. Chem., 283, 6102-6109.
[Segal 2008] Segal, I.; Yaakov, Y.; Adler, S.N.; Blau, H.; Broide, E.; Santo, M.; Yahav, Y.; Klar, A.; Lerner, A.; Aviram, M.; Ellis, I.; Mountford, R.; Shteyer, E.; Kerem, E.; Wilschanski, M. Cystic fibrosis transmembrane conductance regulator ion channel function testing in recurrent acute pancreatitis (2008), J. Clin. Gastroenterol., 42, 810-814.
[Wang 2009] Wang, X.; Bompadre, S.G.; Li, M.; Hwang, T.C. Mutations at the signature sequence of CFTR create a Cd(2+)-gated chloride channel (2009), J. Gen. Physiol., 133, 69-77.
[Huang 2009] Huang, S.Y.; Bolser, D.; Liu, H.Y.; Hwang, T.C.; Zou, X. Molecular modeling of the heterodimer of human CFTRs nucleotide-binding domains using a protein-protein docking approach (2009), J. Mol. Graph. Model., 27, 822-828.
[Hwang 2009] Hwang, T.C.; Sheppard, D.N. Gating of the CFTR Cl- channel by ATP-driven nucleotide-binding domain dimerisation (2009), J. Physiol., 587, 2151-2161.
[Rosser 2008] Rosser, M.F.; Grove, D.E.; Chen, L.; Cyr, D.M. Assembly and misassembly of cystic fibrosis transmembrane conductance regulator: folding defects caused by deletion of F508 occur before and after the calnexin-dependent association of membrane spanning domain (MSD) 1 and MSD2 (2008), Mol. Biol. Cell, 19, 4570-4579.
[Barriere 2009] Barriere, H.; Bagdany, M.; Bossard, F.; Okiyoneda, T.; Wojewodka, G.; Gruenert, D.; Radzioch, D.; Lukacs, G.L. Revisiting the role of CFTR and counterion permeability in the pH regulation of endocytic organelles (2009), Mol. Biol. Cell, 20, 3125-3141.
[Wellhauser 2009] Wellhauser, L.; Chiaw, P.K.; Pasyk, S.; Li, C.; Ramjeesingh, M.; Bear, C.E. A small-molecule modulator interacts directly with DELTAPhe508-CFTR to modify its ATPase activity and conformational stability (2009), Mol. Pharmacol., 75, 1430-1438.
[Muallem 2009] Muallem, D.; Vergani, P. Review. ATP hydrolysis-driven gating in cystic fibrosis transmembrane conductance regulator (2009), Philos. Trans. R. Soc. Lond. B Biol. Sci., 364, 247-255.
[Jordan 2008] Jordan, I.K.; Kota, K.C.; Cui, G.; Thompson, C.H.; McCarty, N.A. Evolutionary and functional divergence between the cystic fibrosis transmembrane conductance regulator and related ATP-binding cassette transporters (2008), Proc. Natl. Acad. Sci. USA, 105, 18865-18870.
[Midha 2010] Midha, S.; Khajuria, R.; Shastri, S.; Kabra, M.; Garg, P.K. Idiopathic chronic pancreatitis in India: phenotypic characterisation and strong genetic susceptibility due to SPINK1 and CFTR gene mutations (2010), Gut, 59, 800-807.
[Lewis 2010] Lewis, H.A.; Wang, C.; Zhao, X.; Hamuro, Y.; Conners, K.; Kearins, M.C.; Lu, F.; Sauder, J.M.; Molnar, K.S.; Coales, S.J.; Maloney, P.C.; Guggino, W.B.; Wetmore, D.R.; Weber, P.C.; Hunt, J.F. Structure and dynamics of NBD1 from CFTR characterized using crystallography and hydrogen/deuterium exchange mass spectrometry (2010), J. Mol. Biol., 396, 406-430.
[Kelly 2010] Kelly, M.; Trudel, S.; Brouillard, F.; Bouillaud, F.; Colas, J.; Nguyen-Khoa, T.; Ollero, M.; Edelman, A.; Fritsch, J. Cystic fibrosis transmembrane regulator inhibitors CFTR(inh)-172 and GlyH-101 target mitochondrial functions, independently of chloride channel inhibition (2010), J. Pharmacol. Exp. Ther., 333, 60-69.
[El Hiani 2012] El Hiani, Y.; Linsdell, P. Role of the juxtamembrane region of cytoplasmic loop 3 in the gating and conductance of the cystic fibrosis transmembrane conductance regulator chloride channel (2012), Biochemistry, 51, 3971-3981.
[Galfre 2012] Galfre, E.; Galeno, L.; Moran, O. A potentiator induces conformational changes on the recombinant CFTR nucleotide binding domains in solution (2012), Cell. Mol. Life Sci., 69, 3701-3713.
[Cho 2011] Cho, H.J.; Gee, H.Y.; Baek, K.H.; Ko, S.K.; Park, J.M.; Lee, H.; Kim, N.D.; Lee, M.G.; Shin, I. A small molecule that binds to an ATPase domain of Hsc70 promotes membrane trafficking of mutant cystic fibrosis transmembrane conductance regulator (2011), J. Am. Chem. Soc., 133, 20267-20276.
[Tsai 2010] Tsai, M.F.; Jih, K.Y.; Shimizu, H.; Li, M.; Hwang, T.C. Optimization of the degenerated interfacial ATP binding site improves the function of disease-related mutant cystic fibrosis transmembrane conductance regulator (CFTR) channels (2010), J. Biol. Chem., 285, 37663-37671.
[Wang 2012] Wang, W.; Linsdell, P. Alternating access to the transmembrane domain of the ATP-binding cassette protein cystic fibrosis transmembrane conductance regulator (ABCC7) (2012), J. Biol. Chem., 287, 10156-10165.
[Bai 2011] Bai, Y.; Li, M.; Hwang, T.C. Structural basis for the channel function of a degraded ABC transporter, CFTR (ABCC7) (2011), J. Gen. Physiol., 138, 495-507.
[Shimizu 2010] Shimizu, H.; Yu, Y.C.; Kono, K.; Kubota, T.; Yasui, M.; Li, M.; Hwang, T.C.; Sohma, Y. A stable ATP binding to the nucleotide binding domain is important for reliable gating cycle in an ABC transporter CFTR (2010), J. Physiol. Sci., 60, 353-362.
[Krasilnikov 2011] Krasilnikov, O.V.; Sabirov, R.Z.; Okada, Y. ATP hydrolysis-dependent asymmetry of the conformation of CFTR channel pore (2011), J. Physiol. Sci., 61, 267-278.
[Gout 2012] Gout, T. Role of ATP binding and hydrolysis in the gating of the cystic fibrosis transmembrane conductance regulator (2012), Ann. Thorac. Med., 7, 115-121.
[Wang 2015] Wang, G. Molecular basis for Fe(III)-independent curcumin potentiation of cystic fibrosis transmembrane conductance regulator activity (2015), Biochemistry, 54, 2828-2840.
[Zhang 2015] Zhang, J.; Hwang, T.C. The fifth transmembrane segment of cystic fibrosis transmembrane conductance regulator contributes to its anion permeation pathway (2015), Biochemistry, 54, 3839-3850.
[Cui 2013] Cui, G.; Freeman, C.S.; Knotts, T.; Prince, C.Z.; Kuang, C.; McCarty, N.A. Two salt bridges differentially contribute to the maintenance of cystic fibrosis transmembrane conductance regulator (CFTR) channel function (2013), J. Biol. Chem., 288, 20758-20767.
[Randak 2013] Randak, C.O.; Dong, Q.; Ver Heul, A.R.; Elcock, A.H.; Welsh, M.J. ATP and AMP mutually influence their interaction with the ATP-binding cassette (ABC) adenylate kinase cystic fibrosis transmembrane conductance regulator (CFTR) at separate binding sites (2013), J. Biol. Chem., 288, 27692-27701.
[Wei 2014] Wei, S.; Roessler, B.C.; Chauvet, S.; Guo, J.; Hartman, J.L.; Kirk, K.L. Conserved allosteric hot spots in the transmembrane domains of cystic fibrosis transmembrane conductance regulator (CFTR) channels and multidrug resistance protein (MRP) pumps (2014), J. Biol. Chem., 289, 19942-19957.
[Dong 2015] Dong, Q.; Ernst, S.E.; Ostedgaard, L.S.; Shah, V.S.; Ver Heul, A.R.; Welsh, M.J.; Randak, C.O. Mutating the conserved Q-loop glutamine 1291 selectively disrupts adenylate kinase-dependent channel gating of the ATP-binding cassette (ABC) adenylate kinase cystic fibrosis transmembrane conductance regulator (CFTR) and reduces channel function in prima (2015), J. Biol. Chem., 290, 14140-14153.
[Corradi 2015] Corradi, V.; Vergani, P.; Tieleman, D.P. Cystic fibrosis transmembrane conductance regulator (CFTR): closed and open state channel models (2015), J. Biol. Chem., 290, 22891-22906.
[Lin 2014] Lin, W.Y.; Jih, K.Y.; Hwang, T.C. A single amino acid substitution in CFTR converts ATP to an inhibitory ligand (2014), J. Gen. Physiol., 144, 311-320.
[Gao 2015] Gao, X.; Hwang, T.C. Localizing a gate in CFTR (2015), Proc. Natl. Acad. Sci. USA, 112, 2461-2466.
[Aleksandrov 2018] Aleksandrov, L.A.; Fay, J.F.; Riordan, J.R. R-domain phosphorylation by protein kinase A stimulates dissociation of unhydrolyzed ATP from the first nucleotide-binding site of the cystic fibrosis transmembrane conductance regulator (2018), Biochemistry, 57, 5073-5075 .
[Hildebrandt 2017] Hildebrandt, E.; Khazanov, N.; Kappes, J.C.; Dai, Q.; Senderowitz, H.; Urbatsch, I.L. Specific stabilization of CFTR by phosphatidylserine (2017), Biochim. Biophys. Acta, 1859, 289-293 .
[Odera 2018] Odera, M.; Furuta, T.; Sohma, Y.; Sakurai, M. Molecular dynamics simulation study on the structural instability of the most common cystic fibrosis-associated mutant DELTAF508-CFTR (2018), Biophys. Physicobiol., 15, 33-44 .
[El Hiani 2016] El Hiani, Y.; Negoda, A.; Linsdell, P. Cytoplasmic pathway followed by chloride ions to enter the CFTR channel pore (2016), Cell. Mol. Life Sci., 73, 1917-1925 .
[Moran 2017] Moran, O. The gating of the CFTR channel (2017), Cell. Mol. Life Sci., 74, 85-92 .
[Hoffmann 2018] Hoffmann, B.; Elbahnsi, A.; Lehn, P.; Decout, J.L.; Pietrucci, F.; Mornon, J.P.; Callebaut, I. Combining theoretical and experimental data to decipher CFTR 3D structures and functions (2018), Cell. Mol. Life Sci., 75, 3829-3855 .
[Linsdell 2018] Linsdell, P. Cystic fibrosis transmembrane conductance regulator (CFTR) Making an ion channel out of an active transporter structure (2018), Channels, 12, 284-290 .
[Wei 2016] Wei, S.; Roessler, B.C.; Icyuz, M.; Chauvet, S.; Tao, B.; Hartman, J.L.; Kirk, K.L. Long-range coupling between the extracellular gates and the intracellular ATP binding domains of multidrug resistance protein pumps and cystic fibrosis transmembrane conductance regulator channels (2016), FASEB J., 30, 1247-1262 .
[Xie 2016] Xie, C.; Cao, X.; Chen, X.; Wang, D.; Zhang, W.K.; Sun, Y.; Hu, W.; Zhou, Z.; Wang, Y.; Huang, P. Mechanosensitivity of wild-type and G551D cystic fibrosis transmembrane conductance regulator (CFTR) controls regulatory volume decrease in simple epithelia (2016), FASEB J., 30, 1579-1589 .
[Wang 2016] Wang, G.; Linsley, R.; Norimatsu, Y. External Zn2+ binding to cysteine-substituted cystic fibrosis transmembrane conductance regulator constructs regulates channel gating and curcumin potentiation (2016), FEBS J., 283, 2458-2475 .
[Zwick 2016] Zwick, M.; Esposito, C.; Hellstern, M.; Seelig, A. How phosphorylation and ATPase activity regulate anion flux though the cystic fibrosis transmembrane conductance regulator (CFTR) (2016), J. Biol. Chem., 291, 14483-14498 .
[Ehrhardt 2016] Ehrhardt, A.; Chung, W.J.; Pyle, L.C.; Wang, W.; Nowotarski, K.; Mulvihill, C.M.; Ramjeesingh, M.; Hong, J.; Velu, S.E.; Lewis, H.A.; Atwell, S.; Aller, S.; Bear, C.E.; Lukacs, G.L.; Kirk, K.L.; Sorscher, E.J. Channel gating regulation by the cystic fibrosis transmembrane conductance regulator (CFTR) first cytosolic loop (2016), J. Biol. Chem., 291, 1854-1865 .
[Wang 2018] Wang, C.; Aleksandrov, A.A.; Yang, Z.; Forouhar, F.; Proctor, E.A.; Kota, P.; An, J.; Kaplan, A.; Khazanov, N.; Boel, G.; Stockwell, B.R.; Senderowitz, H.; Dokholyan, N.V.; Riordan, J.R.; Brouillette, C.G.; Hunt, J.F. Ligand binding to a remote site thermodynamically corrects the F508del mutation in the human cystic fibrosis transmembrane conductance regulator (2018), J. Biol. Chem., 293, 17685-17704 .
[Chen 2017] Chen, J.H.; Xu, W.; Sheppard, D.N. Altering intracellular pH reveals the kinetic basis of intraburst gating in the CFTR Cl- channel (2017), J. Physiol., 595, 1059-1076 .